Cellular Targeting in Autoimmunity
Cellular Targeting in Autoimmunity. Jennifer L. Rogers, et al. Curr Allergy Asthma Rep. ;12(6):495-510. PMC3493824, F2

Given the success of B cell neutralization by depletion (rituximab) or maturation arrest (belimumab), several other exploratory drugs targeting CD20 (ofatumumab) or the BLyS signaling pathway (blisibimod, tabalumab) are in clinical trials for autoimmunity. Additionally, epratuzumab, which binds B cell-expressed CD22, negatively modulates B-cell receptor activation. Targeting the activation and migration of multiple inflammatory cell types similarly shows safety and promise in autoimmune disease. Daclizumab inhibits CD25 and thus affects cellular activation, and chemokine receptor antagonists to CCR1 and CCR5 affect migration of proinflammatory cells into target tissues.

Candidate Homo sapiens genes, from OCR of the figure and alias matching: CD22, CCR5, CD4, CCR1
